Transcriptional feedback in the insulin signalling pathway modulates ageing
Transcriptional feedback in the insulin signalling pathway modulates ageing in both Caenorhabditis elegans and Drosophila melanogaster  †Electronic supplementary information (ESI) available. See DOI: 10.1039/c3mb25485bClick here for additional data file.  . Dobril K. Ivanov, et al. Mol Biosyst. 2013 Jul 4;9(7):1756-1764. PMC3693544, Fig. 1

. Overview of worm insulin and TOR pathways. Legend: rectangles represent genes; diamonds – molecules; triangles – environmental effects; trapezoids – other than IIS or TOR pathways; octagons – transcription factors; green arrow lines represent activation; red t-shaped lines represent inhibition; brown boxes starting with c_ represent complexes.

Possible Homo sapiens genes, matched automatically to the figure's text: SHC1, IST1, PDK1, SGK1, AKT1, AKT2, RPS6, MED1, SOD3
